Organism: Rhodococcus jostii (strain RHA1)

Member: Elongation factor P, gene efp (RHA1_ro07145), UniProt Q0S0M7
  Location: Cytoplasm
  Function: Involved in peptide bond synthesis. Stimulates efficient translation and peptide-bond synthesis on native or reconstituted 70S ribosomes in vitro. Probably functions indirectly by altering the affinity of the ribosome for aminoacyl-tRNA, thus increasing their reactivity as acceptors for peptidyl transferase.
  Evidence for the pathway: by sequence model

Pathway: polypeptide chain elongation (protein biosynthesis) in Rhodococcus jostii (strain RHA1).
